Enzyme: PPM1F
Organism: Homo sapiens
Modification: dephosphorylation
Protein name: Protein phosphatase 1F

Substrates and sites (the sources may list a subunit or partner of the modifying enzyme):
CAMK2A: Thr286 [SIGNOR; PMID 15140879]
CHEK1: Ser317 [SIGNOR; PMID 31944151]; Ser345 [SIGNOR; PMID 31944151]
LATS1: Thr1079 [SIGNOR; PMID 30863499]
PAK1: Ser57 [SIGNOR; PMID 11864573]; Thr423 [SIGNOR; PMID 11864573]